C1z-C5a:O2x-*:C1a+C2y+O1a-C1a+C2y+O5a; O2x-O1a:C1z-*:C1y-C1c
KEGG reaction class RC02484 (atom-type changes at the reaction centre, the different atoms and the matched atoms)

Substrate-product pairs
- (R)-Chiral alcohol / (R)-Hemiketal
- (S)-Chiral alcohol / (S)-Hemiketal

Reactions
- (R)-Chiral alcohol <=> (R)-Hemiketal (R09310)
- (S)-Chiral alcohol <=> (S)-Hemiketal (R09307)
